# DESMOSOME
Organism: Homo sapiens
Source: CellChatDB, pathway

Members (7):
1. DSC1, DSC2, DSC3, DSG1, DSG2, DSG3, DSG4